Compound: 6-O-Methyl-N-deacetylipecoside aglycone
KEGG compound C22884

[Reactions]
- 6-O-Methyl-N-deacetylipecoside + H2O <=> 6-O-Methyl-N-deacetylipecoside aglycone + D-Glucose (R13254, EC 3.2.1.220)
